Reaction: 3-nitropropanoate (MNXM1364455) + NADP(+) (MNXM5) = 3-nitroacrylate (MNXM1369298) + H(+) (MNXM1) + NADPH (MNXM738702)
Mass and charge balanced.
Compounds:
- 3-nitropropanoate (MNXM1364455; chebi:59899), C3H4NO4, charge -1, SMILES O=C([O-])CC[N+](=O)[O-]
- NADP(+) (MNXM5; chebi:58349), C21H25N7O17P3, charge -3, SMILES NC(=O)C1=CC=C[N+]([C@@H]2O[C@H](COP(=O)([O-])OP(=O)([O-])OC[C@H]3O[C@@H](N4C=NC5=C4N=CN=C5N)[C@H](OP(=O)([O-])[O-])[C@@H]3O)[C@@H](O)[C@H]2O)=C1
- 3-nitroacrylate (MNXM1369298; chebi:58205), C3H2NO4, charge -1, SMILES O=C([O-])/C=C/[N+](=O)[O-]
- H(+) (MNXM1; mnx:PROTON), H, charge 1, SMILES [H+]
- NADPH (MNXM738702; chebi:57783), C21H26N7O17P3, charge -4, SMILES NC(=O)C1=CN([C@@H]2O[C@H](COP(=O)([O-])OP(=O)([O-])OC[C@H]3O[C@@H](N4C=NC5=C4N=CN=C5N)[C@H](OP(=O)([O-])[O-])[C@@H]3O)[C@@H](O)[C@H]2O)C=CC1

The same reaction in each source database:
- KEGG: beta-Nitropropanoate + NADP+ <=> 3-Nitroacrylate + NADPH + H+
- MetaCyc: 3-nitropropanoate + NADP+ <= H+ + 3-nitroacrylate + NADPH
- Rhea: 3-nitropropanoate + NADP(+) = 3-nitroacrylate + NADPH + H(+)

Names: 3-nitropropanoate:NADP+ oxidoreductase; beta-nitroacrylate reductase
EC numbers: 1.3.1.16 (beta-nitroacrylate reductase)
Source identifiers: KEGG R03900, MetaCyc BETA-NITROACRYLATE-REDUCTASE-RXN, Rhea 23892
MetaNetX MNXR195741
